Current model of the blood coagulation cascade, depicting NOACs’ mechanism of action
Beyond Anticoagulation: A Comprehensive Review of Non-Vitamin K Oral Anticoagulants (NOACs) in Inflammation and Protease-Activated Receptor Signaling. Shirin Jannati, et al. Int J Mol Sci. 2024 Aug;25(16). PMC11355043, F1

The current model of the blood coagulation cascade, depicting NOACs’ mechanism of action. There are two pathways, the intrinsic pathway and the extrinsic pathway. These multicomponent processes are illustrated as enzymes, inhibitors, zymogens, or complexes. On injury to the vessel wall, tissue factor, the cofactor for the extrinsic tenase complex, is exposed to circulating FVIIa and forms the extrinsic tenase. FIX and FX are converted to their serine proteases FIXa and FXa, which then form the intrinsic tenase and the prothrombinase complexes, respectively. The combined actions of the intrinsic and extrinsic tenase and the prothrombinase complexes lead to an explosive burst of the enzyme thrombin (IIa). In addition to its multiple procoagulant roles, thrombin also acts in an anticoagulant capacity when combined with the cofactor thrombomodulin in the protein Case complex. The product of the protein Case reaction, activated protein C (APC), inactivates the cofactors FVa and FVIIIa. The cleaved species, FVai and FVIIIai, no longer support the respective procoagulant activities. Once thrombin is generated through procoagulant mechanisms, thrombin cleaves fibrinogen (releasing fibrinopeptide A and B [FPA and FPB]), as well as activating FXIII to form a cross-linked fibrin clot. Thrombin–thrombomodulin also activates thrombin activate-able fibrinolysis inhibitor, which slows fibrin degradation by plasmin. The procoagulant response is downregulated by the stoichiometric inhibitor tissue factor pathway inhibitor (TFPI) and antithrombin III (AT-III). TFPI serves to attenuate the activity of the extrinsic tenase trigger of coagulation. AT-III directly inhibits thrombin, FIXa, and FXa. The accessory pathway provides an alternate route for the generation of FIXa. Thrombin has also been shown to activate FXI. The fibrin clot is eventually degraded by plasmin, yielding soluble fibrin peptides. Factor Xa inhibitors (apixaban, edoxaban, and rivaroxaban) act by binding to the active site of factor Xa, inhibiting the conversion of prothrombin to thrombin, the final enzyme in the coagulation cascade. Dabigatran, conversely, functions as a direct thrombin inhibitor. It binds with high affinity to the active site of thrombin, inhibiting its ability to convert fibrinogen to fibrin, thereby preventing clot formation

Text mining of the figure suggests these Homo sapiens genes: TFPI, PLG, APC
